Ortholog: putative oxidoreductase
KEGG ortholog K28160
Symbol: sadH

Functional classification
KEGG Orthology (KO) > Not Included in Pathway or Brite > Unclassified: metabolism > Others

Genes in model organisms
Mycobacterium tuberculosis H37Rv: Rv3085

Cross-references
COG: COG0300

References
Singh A et al. mymA operon of Mycobacterium tuberculosis: its regulation and importance in the cell envelope. FEMS Microbiol Lett 227:53-63 (2003) PMID:14568148
